MNXR204648: reaction in the MetaNetX namespace

Reaction: R total Coenzyme A (MNXM1563872) + sphinganine (MNXM733692) = dihydroceramide (MNXM1563953) + CoA (MNXM727276)
Not balanced or not checked.
Compounds:
- R total Coenzyme A (MNXM1563872; vmhM:Rtotalcoa), C22H31N7O17P3S*, charge -4, SMILES [*]C(=O)SCCNC(=O)CCNC(=O)[C@H](O)C(C)(C)COP(=O)([O-])OP(=O)([O-])OC[C@H]1O[C@@H](N2C=NC3=C(N)N=CN=C32)[C@H](O)[C@@H]1OP(=O)([O-])[O-]
- sphinganine (MNXM733692; chebi:57817), C18H40NO2, charge 1, SMILES CCCCCCCCCCCCCCC[C@@H](O)[C@@H]([NH3+])CO
- dihydroceramide (MNXM1563953; vmhM:dhcrm_hs), C19H38NO3*, charge 0, SMILES [*]C(=O)N[C@@H](CO)[C@H](O)CCCCCCCCCCCCCCC
- CoA (MNXM727276; chebi:57287), C21H32N7O16P3S, charge -4, SMILES CC(C)(COP(=O)([O-])OP(=O)([O-])OC[C@H]1O[C@@H](N2C=NC3=C2N=CN=C3N)[C@H](O)[C@@H]1OP(=O)([O-])[O-])[C@@H](O)C(=O)NCCC(=O)NCCS

The same reaction in each source database:
- VMH DSAT: sphinganine(1+) + R total Coenzyme A => h + Coenzyme A + dihydroceramide
